slc39a6 (ZFIN:ZDB-GENE-030131-3023)
GO-CAM causal activity model. Organism: Danio rerio.

Annotated activities:
- slc39a6 acts causally upstream of or within epithelial to mesenchymal transition [mutant phenotype: PMID 15129296]
- slc39a6 acts causally upstream of or within cell migration involved in gastrulation [mutant phenotype: PMID 15129296]
- slc39a6 acts causally upstream of or within zinc ion transport [sequence similarity: PMID 16500426]
- slc39a6 has zinc ion transmembrane transporter activity [sequence similarity: PMID 16500426]
Other statements:
- slc39a6 (located in plasma membrane) [author statement without traceable support: PMID 15129296]